REL: pathway-derived functional interactions
Reactome functional interaction network. Organism: Homo sapiens.

- REL acts on [expression control, same complex] NFKBIA.
- REL acts on [expression control] BCL2L1, CCL2, CCL5, CD40LG, CSF2, CSRP1, CXCL1, CXCL8, EGFR, F3, ICAM1, IFNG, IL12B, IL1B, IL2, IL2RA, IL6, IRF4, JUN, TNFSF10.
- REL inhibits (-) and is acted on by [activation, inhibition] AR, POU2F1.
- REL is acted on by [catalysis] ADRM1, CHUK, IKBKB, IKBKG, PSMA1, PSMA2, PSMA3, PSMA4, PSMA5, PSMA6, PSMA7, PSMB1, PSMB2, PSMB3, PSMB4, PSMB5, PSMB6, PSMB7, PSMC1, PSMC2, PSMC3, PSMC4, PSMC5, PSMC6, PSMD1, PSMD11, PSMD12, PSMD13, PSMD14, PSMD2, PSMD3, PSMD6, PSMD7, PSMD8, SEM1.
- REL is acted on by [expression control, same complex] NFKB1.
- REL is acted on by [expression control] EGR1.
- REL is functionally linked, without direction, to [same complex, shared input] BTRC, CUL1, FBXW11, SKP1.
- REL is functionally linked, without direction, to [same complex] NFKBIB, NFKBIE.
- REL is functionally linked, without direction, to [shared input] RPS27A, UBA52, UBB, UBC.